Possible Homo sapiens genes, matched automatically to the figure's text: SHH, RHO, RAF1, IGF1, IGFBP5
Possible Mus musculus genes, matched automatically to the figure's text: Shh, Rho, Raf1, ras, Igfbp5

Caption: Together with G-proteins, IGFBP5 can induce phosphorylation of Erk1/2 and p38 MAPK. IGFBP5 can act independently of IGF-I to stimulate proliferation and up-regulate IGF-I production through Ras-dependent activation of Grb-Sos-Mek-Erk1/2 and p38 MAPK. Activation of these pathways stimulates proliferation as well as IGFBP5 production. IGFBP5 and IGF-I secretion are linked by a positive feedback mechanism that reinforces their individual effects on cell growth. The PI3K-Akt pathway is also activated by IGFBP5 and IGFIR. Expression of IGFIR is stimulated by steroid and other hormones, resulting in an increase in Erk1/2 pathway activation, which in turn stimulates IGFBP5 production and proliferation. This suggests a positive feedback loop between IGFBP5 and Erk1/2. In some cancer cell lines, the small GTPases Rac, Rho, and Cdc42 are requisite co-factors in Ras-dependent Raf activation and subsequent activation of Erk1/2. IGFBP5-induced growth mediated by the Erk1/2 or p38 MAPK pathways has been shown to involve these small GTPases, as well as Raf1, MKK1/2, and SHH, but the molecular interactions of these proteins remains unclear.
Paper: Functional roles and clinical values of insulin-like growth factor-binding protein-5 in different types of cancers. Gökçe Güllü, et al. Chin J Cancer. 2012 Jun;31(6):266-280. PMC3777492, F1
Pathway figure: IGFBP5 enters cells through its own surface receptor or by freely diffusing into the cytoplasm
